EC 1.4.7.1: glutamate synthase (ferredoxin) (BRENDA) (part 2 of 3)
Reaction: 2 L-glutamate + 2 oxidized ferredoxin

Protein in Solanum lycopersicum: tomato [Avila 1987, Avila 1984]; studied in [Sienkiewicz-Porzucek 2008]
Natural substrates and products in Solanum lycopersicum: L-glutamine + 2-oxoglutarate + reduced ferredoxin -> L-glutamate + oxidized ferredoxin [Avila 1987]; L-glutamine + 2-oxoglutarate + reduced ferredoxin -> L-glutamate + oxidized ferredoxin (enzyme may be linked to light driven electron transport) [Avila 1984]
Substrates and products in Solanum lycopersicum: L-glutamine + 2-oxoglutarate + reduced methylviologen -> L-glutamate + oxidized methylviologen (artificial elctron donor) [Avila 1987, Avila 1984]; L-glutamine + 2-oxoglutarate + reduced ferredoxin -> L-glutamate + oxidized ferredoxin [Avila 1984]; L-glutamine + 2-oxoglutarate + reduced ferredoxin + H+ <=> L-glutamate + oxidized ferredoxin [Avila 1984]
Inhibitors (-) in Solanum lycopersicum: 3-phosphoglycerate [Avila 1987]; 3-phosphoserine (competitive inhibition) [Avila 1987]; aspartate (competitive inhibition) [Avila 1987]; glycine [Avila 1987]; L-alanine [Avila 1987]; L-arginine [Avila 1987]; L-leucine [Avila 1987]; L-lysine [Avila 1987]; L-methionine [Avila 1987]; L-ornithine [Avila 1987]; L-serine [Avila 1987]; L-threonine [Avila 1987]
Ki in Solanum lycopersicum: 0.1 mM for aspartate [Avila 1987]; 4.9 mM for phosphoserine [Avila 1987]
KM in Solanum lycopersicum: 0.0002 mM for reduced ferredoxin [Avila 1984]; 0.2 mM for 2-oxoglutarate [Avila 1984]; 0.5 mM for L-glutamine [Avila 1984]
Localisation in Solanum lycopersicum: chloroplast [Avila 1984]
Source tissue in Solanum lycopersicum: leaf [Avila 1987, Avila 1984, Sienkiewicz-Porzucek 2008]; root [Avila 1984]
Subunits in Solanum lycopersicum: x * 153000, SDS-PAGE [Avila 1987]; monomer (1 * 153000, SDS-PAGE) [Avila 1987]
Molecular weight in Solanum lycopersicum: 141000 Da (gel filtration) [Avila 1987]; 153000 Da (1 * 153000, SDS-PAGE) [Avila 1987]; 153000 Da (x * 153000, SDS-PAGE) [Avila 1987]
pH optimum in Solanum lycopersicum: 7.8 [Avila 1987]
Purification in Solanum lycopersicum: ammonium sulfate, DEAE cellulose, glutamate agarose [Avila 1984]
Names used in Solanum lycopersicum: ferredoxin-dependent GOGAT [Sienkiewicz-Porzucek 2008]

Protein in Hydrogenobacter thermophilus: gltS (A1IJT7) [Kameya 2007]
Substrates and products in Hydrogenobacter thermophilus: L-glutamine + 2-oxoglutarate + reduced bacterial ferredoxin 1 -> L-glutamate + oxidized bacterial ferredoxin 1 [Kameya 2007]; L-glutamine + 2-oxoglutarate + reduced bacterial ferredoxin 2 -> L-glutamate + oxidized bacterial ferredoxin 2 [Kameya 2007]; L-glutamine + 2-oxoglutarate + reduced methylviologen -> L-glutamate + oxidized methylviologen [Kameya 2007]; does not react with plant ferredoxin 3 [Kameya 2007]
Cofactors in Hydrogenobacter thermophilus: Ferredoxin (enzyme does not react with plant-type ferredoxin but with a bacterial-type ferredoxin containing [4Fe-4S] clusters) [Kameya 2007]; FMN (0.9 mol per mol of protein) [Kameya 2007]
Activators (+) in Hydrogenobacter thermophilus: citrate (up to 50% increase in activity) [Kameya 2007]; malate (up to 50% increase in activity) [Kameya 2007]; oxaloacetate (up to 50% increase in activity) [Kameya 2007]; succinate (up to 50% increase in activity) [Kameya 2007]
KM in Hydrogenobacter thermophilus: 0.005 mM for reduced bacterial ferredoxin 1 (in 20 mM NaPO4 (pH 7.2), at 70°C) [Kameya 2007]; 0.28 mM for 2-oxoglutarate (pH 8.0, 70°C) [Kameya 2007]; 0.28 mM for 2-oxoglutarate (in 20 mM NaPO4 (pH 7.2), 10 mM L-glutamine, 5 mM methylviologen, 5 mM dithionite, at 70°C) [Kameya 2007]; 1.1 mM for L-glutamine (pH 8.0, 70°C) [Kameya 2007]; 1.1 mM for L-glutamine (in 20 mM NaPO4 (pH 7.2), 1 mM 2-oxoglutarate, 5 mM methylviologen, 5 mM dithionite, at 70°C) [Kameya 2007]
Specific activity in Hydrogenobacter thermophilus: 0.0078 µmol/min/mg (crude extract, at 70°C) [Kameya 2007]; 0.6 µmol/min/mg (pH 8.0, 70°C) [Kameya 2007]; 1.5 µmol/min/mg (after 191fold purification, at 70°C) [Kameya 2007]
Subunits in Hydrogenobacter thermophilus: monomer (1 * 151000, SDS-PAGE) [Kameya 2007]
Molecular weight in Hydrogenobacter thermophilus: 115000 Da (gel filtration) [Kameya 2007]; 151000 Da (SDS-PAGE) [Kameya 2007]; 151000 Da (1 * 151000, SDS-PAGE) [Kameya 2007]; 168000 Da (calculated from amino acid sequence) [Kameya 2007]
pH optimum in Hydrogenobacter thermophilus: 6.9-7.4 (at 70°C) [Kameya 2007]
Temperature optimum in Hydrogenobacter thermophilus: 70-80 °C [Kameya 2007]
Purification in Hydrogenobacter thermophilus: ammonium sulfate precipitation, hydroxyapatite column chromatography, butyl-Toyopearl column chromatography, MonoQ column chromatography, and DEAE-Toyopearl column chromatography [Kameya 2007]
Names used in Hydrogenobacter thermophilus: Fd-GOGAT [Kameya 2007]; ferredoxin-dependent glutamate synthase (exhibits also glutaminase activity and does not react with a plant-type ferredoxin (Fd3) containing a [2Fe-2S] cluster, but does react with bacterial ferredoxins (Fd1 and Fd2) containing [4Fe-4S] clusters) [Kameya 2007]; glutamine:2-oxoglutarate amidotransferase [Kameya 2007]

Protein in Zea mays: maize [Commere 1986, Misra 1985]; GLSF (P23225) [Valadier 2008]; studied in [Yoneyama 2015]
Natural substrates and products in Zea mays: L-glutamine + 2-oxoglutarate + reduced ferredoxin -> L-glutamate + oxidized ferredoxin [Commere 1986, Misra 1985]; L-glutamine + 2-oxoglutarate + reduced ferredoxin + NADPH + H+ -> L-glutamate + oxidized ferredoxin + NADP+ [Yoneyama 2015]; L-glutamine + H2O -> L-glutamate + NH3 [Yoneyama 2015]
Substrates and products in Zea mays: L-glutamine + 2-oxoglutarate + reduced methylviologen -> L-glutamate + oxidized methylviologen (artificial elctron donor) [Commere 1986, Misra 1985]; L-glutamine + 2-oxoglutarate + reduced ferredoxin -> L-glutamate + oxidized ferredoxin [Valadier 2008]
Cofactors in Zea mays: Ferredoxin [Valadier 2008, Yoneyama 2015]; NADPH [Yoneyama 2015]
Specific activity in Zea mays: 0.077 µmol/min/mg (enzyme separated from NADH-dependent activity on Sephadex G-200) [Misra 1985]
Localisation in Zea mays: chloroplast [Commere 1986, Valadier 2008]; cytoplasm [Valadier 2008]
Source tissue in Zea mays: leaf [Commere 1986, Misra 1985, Valadier 2008]; root [Commere 1986, Misra 1985]; endosperm [Misra 1985]; bundle sheath cell [Valadier 2008]; mesophyll [Valadier 2008]
Subunits in Zea mays: monomer (1 * 145000, SDS-PAGE) [Commere 1986]; monomer (1 * 145000, immunoprecipitation, SDS-PAGE) [Commere 1986]
Molecular weight in Zea mays: 145000 Da (1 * 145000, SDS-PAGE) [Commere 1986]; 145000 Da (1 * 145000, immunoprecipitation, SDS-PAGE) [Commere 1986]; 171000 Da (gel filtration) [Misra 1985]
Cloning in Zea mays: in vitro translation in reticulocyte lysate [Commere 1986]; expressed in Escherichia coli [Yoneyama 2015]
Names used in Zea mays: Fd-GOGAT [Valadier 2008, Yoneyama 2015]; ferredoxin-GOGAT [Valadier 2008]; ferredoxin-dependent glutamate synthase [Yoneyama 2015]

Protein in Synechocystis sp. PCC 6803: gltS (P55038) [Tripathy 2015]; gltS (P55038) (isoform GtlS) [Wu 2018]
Natural substrates and products in Synechocystis sp. PCC 6803: L-glutamine + 2-oxoglutarate + reduced ferredoxin + H+ -> L-glutamate + oxidized ferredoxin [Tripathy 2015]
Substrates and products in Synechocystis sp. PCC 6803: L-glutamine + 2-oxoglutarate + 2 reduced methyl viologen + 2 H+ -> 2 L-glutamate + 2 oxidized methyl viologen [Wu 2018]
Cofactors in Synechocystis sp. PCC 6803: Ferredoxin [Tripathy 2015]; FMN [Tripathy 2015]; FMN (purified Fd-GltS shows absorption peaks of FMN and [3Fe4S] cluster at 345, 417, 440 and 476 nm) [Wu 2018]; [3Fe-4S]-center (purified Fd-GltS shows absorption peaks of FMN and [3Fe4S] cluster at 345, 417, 440 and 476 nm) [Wu 2018]
Metals and ions in Synechocystis sp. PCC 6803: Iron (3 mol iron per mol enzyme) [Tripathy 2015]
KM in Synechocystis sp. PCC 6803: 0.0006 mM for reduced ferredoxin (wild type enzyme, at pH 8.0, temperature not specified in the publication) [Tripathy 2015]; 0.04 mM for 2-oxoglutarate (wild type enzyme, at pH 8.0, temperature not specified in the publication) [Tripathy 2015]; 1.3 mM for L-glutamine (wild type enzyme, at pH 8.0, temperature not specified in the publication) [Tripathy 2015]
Subunits in Synechocystis sp. PCC 6803: x * 170000, SDS-PAGE [Wu 2018]
Cloning in Synechocystis sp. PCC 6803: expressed in Escherichia coli [Tripathy 2015]; expression in Escherichia coli [Wu 2018]
Purification in Synechocystis sp. PCC 6803: Ni-NTA column chromatography, Sepharose column chromatography, and Superdex 200 gel filtration [Tripathy 2015]
Application in Synechocystis sp. PCC 6803: synthesis (bioelectrosynthesis or bioelectrooxidation of glutamate with recombinant Fd-GltS from cyanobacteria. Bioelectrocatalytic oxidation of glutamate is oxygen independent. A sodium dithionite-methyl viologen (MV2+) system is used as the artificial reducing equivalents. Dithionite acts as the primary electron donor and reduces colorless MV2+ to the purple MV+-radical with a strong absorption at 604 nm. The system is capable of catalyzing either forward synthesis or backward oxidation by choosing different redox mediators) [Wu 2018]
Names used in Synechocystis sp. PCC 6803: ferredoxin-dependent glutamate synthase [Tripathy 2015]; glutamine:oxoglutarate amidotransferase [Tripathy 2015]; GOGAT [Tripathy 2015]; GltS [Wu 2018]

Protein in Haloferax mediterranei: C0MP41 [Pire 2013]
Natural substrates and products in Haloferax mediterranei: 2 L-glutamate + 2 oxidized ferredoxin -> L-glutamine + 2-oxoglutarate + 2 reduced ferredoxin + 2 H+ (overall reaction. The enzyme is involved in the ammonium assimilation pathway which enables Haloferax mediterranei to thrive in media with low ammonium concentration or containing just nitrate as single nitrogen source) [Pire 2013]
Substrates and products in Haloferax mediterranei: L-glutamine + 2-oxoglutarate + 2 reduced ferredoxin + 2 H+ -> 2 L-glutamate + 2 oxidized ferredoxin (no activity is detected in presence of either 5 mM NADH or 0.5 mM NADPH. Methyl viologen at 20 mM and 0.004 mM ferredoxin I are also tested under the same conditions: activity with 0.004 mM ferredoxin I as reducing agent is approximately 3fold higher than that measured with 20 mM methyl viologen. For the other ferrodoxin isoform found in Haloferax mediterranei, ferrodoxin II, the activity is approximately 8fold lower than that for ferredoxin I) [Pire 2013]
Metals and ions in Haloferax mediterranei: NaCl (maximal activity at salt concentrations from 3 to 4 M NaCl) [Pire 2013]
KM in Haloferax mediterranei: 0.018 mM for reduced ferredoxin (pH 7.5, 40°C, 3 M NaCl) [Pire 2013]; 2.1 mM for L-glutamine (pH 7.5, 40°C, 3 M NaCl) [Pire 2013]; 31 mM for 2-oxoglutarate (pH 7.5, 40°C, 3 M NaCl) [Pire 2013]
Expression in Haloferax mediterranei: up-regulated (expression is induced under conditions of ammonium restriction) [Pire 2013]
Subunits in Haloferax mediterranei: monomer (1 * 163780, calculated from sequence) [Pire 2013]
Molecular weight in Haloferax mediterranei: 163780 Da (1 * 163780, calculated from sequence) [Pire 2013]; 198000 Da (gel filtration) [Pire 2013]
pH optimum in Haloferax mediterranei: 7.5 [Pire 2013]
pH range in Haloferax mediterranei: 5-10 (pH 5.0: about 45% of maximal activity, pH 10.0: about 55% of maximal activity) [Pire 2013]
Temperature optimum in Haloferax mediterranei: 50 °C [Pire 2013]
Temperature range in Haloferax mediterranei: 30-80 °C (30°C: about 75% of maximal activity, 80°C: about 55% of maximal activity) [Pire 2013]
Names used in Haloferax mediterranei: ferredoxin-dependent glutamate synthase [Pire 2013]; GltS [Pire 2013]; GOGAT [Pire 2013]

Protein in Nicotiana tabacum: studied in [Suzuki 1984b, Masclaux-Daubresse 2006, Feraud 2005]; L. cv. xanthi [Ferrario-Mery 2002]
Natural substrates and products in Nicotiana tabacum: L-glutamine + 2-oxoglutarate + reduced ferredoxin -> L-glutamate + oxidized ferredoxin [Suzuki 1984b]; the GS2/Fd-GOGAT cycle is the major pathway for ammonium assimilation in higher plants. Alternative metabolic pathways may be transiently activated during a day/night cycle in plants with low Fd-GOGAT activity [Ferrario-Mery 2002]; role of enzyme in supplying L-glutamate for the synthesis and transport of amino acids [Masclaux-Daubresse 2006]; enzyme provides amino acids for nitrogen translocation [Feraud 2005]
Substrates and products in Nicotiana tabacum: L-glutamine + 2-oxoglutarate + reduced methylviologen -> L-glutamate + oxidized methylviologen (artificial elctron donor) [Suzuki 1984b]; L-glutamine + 2-oxoglutarate + reduced methylviologen -> L-glutamate + oxidized methylviologen (60% of ferredoxin activity) [Suzuki 1984b]
Specific activity in Nicotiana tabacum: 31.3 nmol glutamate/min/g fresh weight, activity in green cells, assay with ferredoxin [Suzuki 1984b]; 16.3 nmol glutamate/min/g fresh weight, activity in green cells, assay with methyl viologen [Suzuki 1984b]
Localisation in Nicotiana tabacum: chloroplast [Suzuki 1984b]
Source tissue in Nicotiana tabacum: callus [Suzuki 1984b]; root [Suzuki 1984b]; leaf (ammonium assimilation occurs via glutamine synthetase EC 6.1.1.3 and enzyme, regardless of leaf age. L-glutamate is continuously synthesized and supplied to the phloem. Enzyme is localized to the phloem companion cells-sieve element complex in the leaf veins) [Masclaux-Daubresse 2006]; leaf (enzyme is active both in light and dark. In transgenic leaf disks expressing antisense enzyme mRNA, low level of enzyme limits the synthesis of glutamate. In the dark, low level of enzyme in transgenic leaves is not the main limiting factor of ammonium assimilation) [Feraud 2005]
Names used in Nicotiana tabacum: Fd-GOGAT [Ferrario-Mery 2002]; Glu1 [Feraud 2005]

Protein in Hordeum vulgare: L. cv. maris mink, barley [Pajuelo 1997]; studied in [Esposito 2005]
Natural substrates and products in Hordeum vulgare: L-glutamine + 2-oxoglutarate + reduced ferredoxin -> L-glutamate + oxidized ferredoxin [Pajuelo 1997]
Substrates and products in Hordeum vulgare: L-glutamine + 2-oxoglutarate + reduced methylviologen -> L-glutamate + oxidized methylviologen (similar activity as with ferredoxin) [Pajuelo 1997]
Inhibitors (-) in Hordeum vulgare: cycloheximide (complete disappearance of enzyme in roots and 90% decrease in leaves after 24 h) [Esposito 2005]; not inhibitory: chloramphenicol [Esposito 2005]
Specific activity in Hordeum vulgare: 0.018 µmol/min/mg (activity in root crude extracts) [Pajuelo 1997]; 0.084 µmol/min/mg (activity in leaf crude extracts) [Pajuelo 1997]; 3.1 µmol/min/mg (activity in first leaf after 5 d development) [Pajuelo 1997]; 4.2 µmol/min/mg (activity in 30 d old plants in the fourth leaf, activity declines in older leaves) [Pajuelo 1997]
Source tissue in Hordeum vulgare: leaf [Pajuelo 1997]; root [Pajuelo 1997]; leaf (enzyme represents the major isoform, activity increases under nitrogen feeding) [Esposito 2005]; root (NADH-dependent enzyme is the major isoform) [Esposito 2005]; seedling (in etiolated seedling, enzyme activity doubles within 1 h upon exposure to light, and a further 4fold increase in comparison with dark value is reached within 5 h) [Esposito 2005]

Protein in Oryza sativa Indica Group: studied in [Yang 2016]; cultivar 93-11 [Bi 2017]
Natural substrates and products in Oryza sativa Indica Group: L-glutamine + 2-oxoglutarate + reduced ferredoxin + H+ -> L-glutamate + oxidized ferredoxin [Yang 2016, Bi 2017]
Cofactors in Oryza sativa Indica Group: Ferredoxin [Bi 2017]
Function in Oryza sativa Indica Group: physiological function (the enzyme is essential for plant growth and development by modulating nitrogen assimilation and the carbon-nitrogen balance) [Yang 2016]; physiological function (the enzyme functionsin nitrogen metabolism, effects chlorophyll synthesis, and impacts leaf senescence) [Bi 2017]
Localisation in Oryza sativa Indica Group: chloroplast [Bi 2017]
Source tissue in Oryza sativa Indica Group: seedling [Yang 2016]; leaf [Bi 2017]
Subunits in Oryza sativa Indica Group: x * 170000, SDS-PAGE [Yang 2016]; x * 175000, calculated from amino acid sequence [Yang 2016]
Names used in Oryza sativa Indica Group: abc1 [Yang 2016]; Fd-GOGAT [Yang 2016, Bi 2017]; ferredoxin-dependent glutamate synthase [Yang 2016, Bi 2017]; ES7 (gene name, early senescence 7) [Bi 2017]

Protein in Oryza sativa Japonica Group: GLU (Q69RJ0) (cultivar Zhenong 34) [Zeng 2017]; studied in [Yang 2016]
Natural substrates and products in Oryza sativa Japonica Group: L-glutamine + 2-oxoglutarate + reduced ferredoxin + H+ -> L-glutamate + oxidized ferredoxin [Yang 2016]
Substrates and products in Oryza sativa Japonica Group: L-glutamine + 2-oxoglutarate + reduced methyl viologen + H+ -> L-glutamate + oxidized methyl viologen [Zeng 2017]
Cofactors in Oryza sativa Japonica Group: Ferredoxin [Zeng 2017]
Function in Oryza sativa Japonica Group: physiological function (the enzyme participates in leaf senescence and the nitrogen remobilization) [Zeng 2017]; physiological function (the enzyme is essential for plant growth and development by modulating nitrogen assimilation and the carbon-nitrogen balance) [Yang 2016]
Source tissue in Oryza sativa Japonica Group: leaf [Zeng 2017]; seedling [Yang 2016]
Subunits in Oryza sativa Japonica Group: x * 175000, calculated from amino acid sequence [Zeng 2017, Yang 2016]; x * 170000, SDS-PAGE [Yang 2016]
Names used in Oryza sativa Japonica Group: Fd-GOGAT [Zeng 2017, Yang 2016]; ferredoxin-dependent glutamate synthase [Zeng 2017, Yang 2016]; abc1 [Yang 2016]

Protein in Medicago sativa: induced biosynthesis during nodule development [Suzuki 1988]
Natural substrates and products in Medicago sativa: L-glutamine + 2-oxoglutarate + reduced ferredoxin -> L-glutamate + oxidized ferredoxin [Suzuki 1988]
Substrates and products in Medicago sativa: L-glutamine + 2-oxoglutarate + reduced ferredoxin + H+ <=> L-glutamate + oxidized ferredoxin [Suzuki 1988]; L-glutamine + 2-oxoglutarate + reduced methylviologen -> L-glutamate + oxidized methylviologen (artificial elctron donor) [Suzuki 1988]
KM in Medicago sativa: 0.0018 mM for reduced ferredoxin [Suzuki 1988]; 0.182 mM for L-glutamine [Suzuki 1988]; 0.606 mM for 2-oxoglutarate [Suzuki 1988]
Source tissue in Medicago sativa: leaf [Suzuki 1988]; root nodule [Suzuki 1988]
Subunits in Medicago sativa: x * 68200, SDS-PAGE [Suzuki 1988]
Molecular weight in Medicago sativa: 68200 Da (x * 68200, SDS-PAGE) [Suzuki 1988]

Protein in Glycine max: studied in [Suzuki 1984a]
Natural substrates and products in Glycine max: L-glutamine + 2-oxoglutarate + reduced ferredoxin -> L-glutamate + oxidized ferredoxin [Suzuki 1984a]
Substrates and products in Glycine max: L-glutamine + 2-oxoglutarate + reduced ferredoxin + H+ <=> L-glutamate + oxidized ferredoxin [Suzuki 1984a]; L-glutamine + 2-oxoglutarate + reduced methylviologen -> L-glutamate + oxidized methylviologen (artificial elctron donor) [Suzuki 1984a]
KM in Glycine max: 0.0019 mM for reduced ferredoxin [Suzuki 1984a]; 0.133 mM for methyl viologen [Suzuki 1984a]
Source tissue in Glycine max: leaf [Suzuki 1984a]; root nodule [Suzuki 1984a]
Subunits in Glycine max: x * 165000, SDS-PAGE [Suzuki 1984a]; monomer (SDS-PAGE) [Suzuki 1984a]
Molecular weight in Glycine max: 165000 Da (x * 165000, SDS-PAGE) [Suzuki 1984a]

Protein in Leptolyngbya boryana: studied in [Shinmura 2012]
Natural substrates and products in Leptolyngbya boryana: L-glutamine + 2-oxoglutarate + reduced ferredoxin -> L-glutamate + oxidized ferredoxin [Shinmura 2012]
Cofactors in Leptolyngbya boryana: FMN [Shinmura 2012]; [3Fe-4S]-center [Shinmura 2012]
Molecular weight in Leptolyngbya boryana: 16000 Da (gel filtration) [Shinmura 2012]
Crystal structure in Leptolyngbya boryana: hanging drop vapor diffusion method, using 22-23% (w/v) PEG 3350, 170 mM sodium acetate trihydrate pH 7.0, 85 mM Tris-HCl pH 8.2, 15% (v/v) glycerol [Shinmura 2012]
Cloning in Leptolyngbya boryana: expressed in Escherichia coli JM105 cells [Shinmura 2012]
Purification in Leptolyngbya boryana: ferredoxin-immobilized Sepharose column chromatography [Shinmura 2012]
Names used in Leptolyngbya boryana: Fd-GOGAT [Shinmura 2012]; ferredoxin-dependent glutamate synthase [Shinmura 2012]; glutamine 2-oxoglutarate amidotransferase [Shinmura 2012]

Protein in Pisum sativum: studied in [Matoh 1982]
Natural substrates and products in Pisum sativum: L-glutamine + 2-oxoglutarate + reduced ferredoxin -> L-glutamate + oxidized ferredoxin [Matoh 1982]
Substrates and products in Pisum sativum: L-glutamine + 2-oxoglutarate + reduced methylviologen -> L-glutamate + oxidized methylviologen (artificial elctron donor) [Matoh 1982]
Inhibitors (-) in Pisum sativum: 3-(3,4-dichlorophenyl)-1,1-dimethylurea [Matoh 1982]; azaserine [Matoh 1982]
Specific activity in Pisum sativum: 0.0009 mmol/min/shoot, activity in 17 d old shoots, activity increases during seedling development [Matoh 1982]
Localisation in Pisum sativum: chloroplast [Matoh 1982]
Source tissue in Pisum sativum: leaf [Matoh 1982]; root [Matoh 1982]

Protein in Pinus pinaster: studied in [Garcia-Gutierrez 1995]
Specific activity in Pinus pinaster: 8.16 µmol/min/mg [Garcia-Gutierrez 1995]
Localisation in Pinus pinaster: chloroplast (stroma) [Garcia-Gutierrez 1995]
Source tissue in Pinus pinaster: cotyledon [Garcia-Gutierrez 1995]; stem [Garcia-Gutierrez 1995]
Subunits in Pinus pinaster: monomer (1 * 168000, SDS-PAGE) [Garcia-Gutierrez 1995]
Molecular weight in Pinus pinaster: 163000 Da (gel filtration) [Garcia-Gutierrez 1995]; 168000 Da (1 * 168000, SDS-PAGE) [Garcia-Gutierrez 1995]
Purification in Pinus pinaster: ammonium sulfate, DEAE-cellulose, DEAE-Sephacel, Phenyl-Sepharose [Garcia-Gutierrez 1995]

Protein in Vitis vinifera: grapevine [Loulakakis 2002]
Natural substrates and products in Vitis vinifera: L-glutamine + 2-oxoglutarate + reduced ferredoxin -> L-glutamate + oxidized ferredoxin [Loulakakis 2002]
Localisation in Vitis vinifera: chloroplast [Loulakakis 2002]
Source tissue in Vitis vinifera: internode [Loulakakis 2002]; leaf [Loulakakis 2002]; root [Loulakakis 2002]
Subunits in Vitis vinifera: x + 160000, SDS-PAGE, immunodetection [Loulakakis 2002]
Cloning in Vitis vinifera: expression in Escherichia coli [Loulakakis 2002]
Purification in Vitis vinifera: recombinant enzyme [Loulakakis 2002]

Protein in Bouvardia ternifolia: studied in [Murillo 1985]
Natural substrates and products in Bouvardia ternifolia: L-glutamine + 2-oxoglutarate + reduced ferredoxin -> L-glutamate + oxidized ferredoxin [Murillo 1985]
Substrates and products in Bouvardia ternifolia: L-glutamine + 2-oxoglutarate + reduced methylviologen -> L-glutamate + oxidized methylviologen (artificial elctron donor) [Murillo 1985]
Specific activity in Bouvardia ternifolia: 0.0045 µmol/min/mg (activity in young leaves) [Murillo 1985]
Localisation in Bouvardia ternifolia: chloroplast [Murillo 1985]
Source tissue in Bouvardia ternifolia: callus [Murillo 1985]; leaf [Murillo 1985]

Protein in Vicia faba: bean [Wallsgrove 1977]
Natural substrates and products in Vicia faba: L-glutamine + 2-oxoglutarate + reduced ferredoxin -> L-glutamate + oxidized ferredoxin [Wallsgrove 1977]
Substrates and products in Vicia faba: L-glutamine + 2-oxoglutarate + reduced methylviologen -> L-glutamate + oxidized methylviologen [Wallsgrove 1977]
Specific activity in Vicia faba: 7 µmol/min/mg (ferredoxin affinity chromatographyie purified enzyme) [Wallsgrove 1977]
Source tissue in Vicia faba: leaf [Wallsgrove 1977]
Purification in Vicia faba: affinity chromatography on ferredoxin Sepharose [Wallsgrove 1977]

Protein in Desmonostoc muscorum: studied in [Haeger 1983]
Natural substrates and products in Desmonostoc muscorum: L-glutamine + 2-oxoglutarate + reduced ferredoxin -> L-glutamate + oxidized ferredoxin [Haeger 1983]
Substrates and products in Desmonostoc muscorum: L-glutamine + 2-oxoglutarate + reduced ferredoxin + H+ <=> L-glutamate + oxidized ferredoxin [Haeger 1983]
Inhibitors (-) in Desmonostoc muscorum: azaserine [Haeger 1983]
KM in Desmonostoc muscorum: 0.005 mM for reduced ferredoxin (approx. value) [Haeger 1983]

Protein in Spirodela polyrhiza: studied in [Appenroth 2004]
Natural substrates and products in Spirodela polyrhiza: levels of Fd-GOGAT are coordinated by light, nitrate is necessary for the light regulation. Single or repeated red light pulses induce the activity of the enzymes and this effect is reverted by subsequent far-red light [Appenroth 2004]
Source tissue in Spirodela polyrhiza: turion [Appenroth 2004]
Names used in Spirodela polyrhiza: Fd-GOGAT [Appenroth 2004]; ferredoxin-dependent glutamate synthase [Appenroth 2004]

References:
[Suzuki 1988] Suzuki, A.; Carrayol, E.; Zehnacker, C.; Deroche, M.E. Glutamate synthase in Medicago sativa L. Occurrence and properties of FD-dependent enzyme in plant cell fraction during root nodule development (1988), Biochem. Biophys. Res. Commun., 156, 1130-1138.
[Avila 1987] Avila, C.; Botella, J.R.; Canovas, F.M.; Nunez de Castro, I.; Valpuesta, V. Different characteristics of the two glutamate synthases in the green leaves of Lycopersicon esculentum (1987), Plant Physiol., 85, 1036-1039.
[Commere 1986] Commere, B.; Vidal, J.; Suzuki, A.; Gadal, P.; Caboche, M. Detection of the messenger RNA encoding for the ferredoxin-dependent glutamate synthase in maize leaf (1986), Plant Physiol., 80, 859-862.
[Misra 1985] Misra, S.; Oaks, A. Ferredoxin and pyridine nucleotide-dependent glutamate synthase activities in maize endosperm tissue (1985), Plant Sci., 39, 1-5.
[Murillo 1985] Murillo, E.; S¯nchez de Jimenez, E. Glutamate synthase in greening callus of Bouvardia ternifolia Schlecht (1985), Planta, 163, 448-452.
[Avila 1984] Avila, C.; Canovas, F.; Nunez de Castro, I.; Valpuesta, V. Separation of two forms of glutamate synthase in leaves of tomato (Lycopersicon esculentum) (1984), Biochem. Biophys. Res. Commun., 122, 1125-1130.
[Suzuki 1984a] Suzuki, A.; Vidal, J.; Nguyen, J.; Gadal, P. Occurence of ferredoxin-dependent glutamate synthase in plant cell fraction of soybean root nodules (Glycine max) (1984), FEBS Lett., 173, 204-208.
[Suzuki 1984b] Suzuki, A.; Nato, A.; Gadal, P. Glutamate synthase isoforms in Tobacco cultured cells (1984), Plant Sci. Lett., 33, 93-101.
[Haeger 1983] Haeger, K.P.; Danneberg, G.; Bothe, H. The glutamate synthase in heterocysts of Nostoc muscorum (1983), FEMS Microbiol. Lett., 17, 179-183.
[Matoh 1982] Matoh, T.; Takahashi, E. Changes in the activities of ferredoxin- and NADH-glutamate synthase during seedling development of peas (1982), Planta, 154, 289-294.
[Wallsgrove 1977] Wallsgrove, R.M.; Miflin, B.J. Ferredoxin-Sepharose as an affinity absorbent for the purification of glutamate synthase and other ferredoxin-dependent enzymes (1977), Biochem. Soc. Trans., 5, 269-271.
[Garcia-Gutierrez 1995] Garcia-Gutierrez, A.; Canton, F.R.; Gallardo, F.; Sanchez-Jimenez, F.; Canovas, F.M. Expression of ferredoxin-dependent glutamate synthase in dark-grown pine seedlings (1995), Plant Mol. Biol., 27, 115-128.
[Pajuelo 1997] Pajuelo, P.; Pajuelo, E.; Forde, B.G.; Marquez, A.J. Regulation of the expression of ferredoxin-glutamate synthase in barley (1997), Planta, 203, 517-525.
[Loulakakis 2002] Loulakakis, K.A.; Primikirios, N.I.; Nikolantonakis, M.A.; Roubelakis-Angelakis, K.A. Immunocharacterization of Vitis vinifera L. ferredoxin-dependent glutamate synthase, and its spatial and temporal changes during leaf development (2002), Planta, 215, 630-638.
[Ferrario-Mery 2002] Ferrario-Mery, S.; Valadier, M.H.; Godefroy, N.; Miallier, D.; Hirel, B.; Foyer, C.H.; Suzuki, A. Diurnal changes in ammonia assimilation in transformed tobacco plants expressing ferredoxin-dependent glutamate synthase mRNA in the antisense orientation (2002), Plant Sci., 163, 59-67.
[Appenroth 2004] Appenroth, K.J.; Teller, S. Are NADP-dependent isocitrate dehydrogenases and ferredoxin-dependent glutamate synthase co-regulated by the same photoreceptors? (2004), Planta, 218, 775-783.
[Kameya 2007] Kameya, M.; Ikeda, T.; Nakamura, M.; Arai, H.; Ishii, M.; Igarashi, Y. A novel ferredoxin-dependent glutamate synthase from the hydrogen-oxidizing chemoautotrophic bacterium, Hydrogenobacter thermophilus TK-6 (2007), J. Bacteriol., 189, 2805-2812.
[Esposito 2005] Esposito, S.; Guerriero, G.; Vona, V.; Di Martino Rigano, V.; Carfagna, S.; Rigano, C. Glutamate synthase activities and protein changes in relation to nitrogen nutrition in barley: the dependence on different plastidic glucose-6P dehydrogenase isoforms (2005), J. Exp. Bot., 56, 55-64.
[Masclaux-Daubresse 2006] Masclaux-Daubresse, C.; Reisdorf-Cren, M.; Pageau, K.; Lelandais, M.; Grandjean, O.; Kronenberger, J.; Valadier, M.H.; Feraud, M.; Jouglet, T.; Suzuki, A. Glutamine synthetase-glutamate synthase pathway and glutamate dehydrogenase play distinct roles in the sink-source nitrogen cycle in tobacco (2006), Plant Physiol., 140, 444-456.
[Feraud 2005] Feraud, M.; Masclaux-Daubresse, C.; Ferrario-Mery, S.; Pageau, K.; Lelandais, M.; Ziegler, C.; Leboeuf, E.; Jouglet, T.; Viret, L.; Spampinato, A.; Paganelli, V.; Hammouda, M.B.; Suzuki, A. Expression of a ferredoxin-dependent glutamate synthase gene in mesophyll and vascular cells and functions of the enzyme in ammonium assimilation in Nicotiana tabacum (L.) (2005), Planta, 222, 667-677.
[Valadier 2008] Valadier, M.H.; Yoshida, A.; Grandjean, O.; Morin, H.; Kronenberger, J.; Boutet, S.; Raballand, A.; Hase, T.; Yoneyama, T.; Suzuki, A. Implication of the glutamine synthetase/glutamate synthase pathway in conditioning the amino acid metabolism in bundle sheath and mesophyll cells of maize leaves (2008), FEBS J., 275, 3193-3206.
[Sienkiewicz-Porzucek 2008] Sienkiewicz-Porzucek, A.; Nunes-Nesi, A.; Sulpice, R.; Lisec, J.; Centeno, D.C.; Carillo, P.; Leisse, A.; Urbanczyk-Wochniak, E.; Fernie, A.R. Mild reductions in mitochondrial citrate synthase activity result in a compromised nitrate assimilation and reduced leaf pigmentation but have no effect on photosynthetic performance or growth (2008), Plant Physiol., 147, 115-127.
[Shinmura 2012] Shinmura, K.; Muraki, N.; Yoshida, A.; Hase, T.; Kurisu, G. Crystallization and preliminary X-ray studies of an electron-transfer complex of ferredoxin and ferredoxin-dependent glutamate synthase from the cyanobacterium Leptolyngbya boryana (2012), Acta Crystallogr. Sect. F, 68, 324-327.
[Pire 2013] Pire, C.; Martínez-Espinosa, R.M.; Perez-Pomares, F.; Esclapez, J.; Bonete, M.J. Ferredoxin-dependent glutamate synthase: involvement in ammonium assimilation in Haloferax mediterranei (2013), Extremophiles, 18, 147-159.
[Zeng 2017] Zeng, D.D.; Qin, R.; Li, M.; Alamin, M.; Jin, X.L.; Liu, Y.; Shi, C.H. The ferredoxin-dependent glutamate synthase (OsFd-GOGAT) participates in leaf senescence and the nitrogen remobilization in rice (2017), Mol. Genet. Genomics, 292, 385-395 .
[Yang 2016] Yang, X.; Nian, J.; Xie, Q.; Feng, J.; Zhang, F.; Jing, H.; Zhang, J.; Dong, G.; Liang, Y.; Peng, J.; Wang, G.; Qian, Q.; Zuo, J. Rice ferredoxin-dependent glutamate synthase regulates nitrogen-carbon metabolomes and is genetically differentiated between japonica and indica subspecies (2016), Mol. Plant, 9, 1520-1534 .
[Tripathy 2015] Tripathy, J.N.; Hirasawa, M.; Sutton, R.B.; Dasgupta, A.; Vaidyanathan, N.; Zabet-Moghaddam, M.; Florencio, F.J.; Srivastava, A.P.; Knaff, D.B. A loop unique to ferredoxin-dependent glutamate synthases is not absolutely essential for ferredoxin-dependent catalytic activity (2015), Photosynth. Res., 123, 129-139 .
[Yoneyama 2015] Yoneyama, T.; Fujimori, T.; Yanagisawa, S.; Hase, T.; Suzuki, A. 15N tracing studies on in vitro reactions of ferredoxin-dependent nitrite reductase and glutamate synthase using reconstituted electron donation systems (2015), Plant Cell Physiol., 56, 1154-1161 .
[Bi 2017] Bi, Z.; Zhang, Y.; Wu, W.; Zhan, X.; Yu, N.; Xu, T.; Liu, Q.; Li, Z.; Shen, X.; Chen, D.; Cheng, S.; Cao, L. ES7, encoding a ferredoxin-dependent glutamate synthase, functions in nitrogen metabolism and impacts leaf senescence in rice (2017), Plant Sci., 259, 24-34 .
[Wu 2018] Wu, F.; Yu, P.; Yang, X.; Han, Z.; Wang, M.; Mao, L. Exploring ferredoxin-dependent glutamate synthase as an enzymatic bioelectrocatalyst (2018), J. Am. Chem. Soc., 140, 12700-12704 .